Organism: Geobacillus kaustophilus

Sub-pathway: 1,4-dihydroxy-2-naphthoate from chorismate
Step 4 of 7: o-succinylbenzoate synthase, gene menC, UniProt B1A612, EC 4.2.1.113, 5.1.1.-
  (1R,6R)-6-hydroxy-2-succinyl-cyclohexa-2,4-diene-1-carboxylate = 2-succinylbenzoate + H2O [RHEA:10196]
  N-acetyl-D-methionine = N-acetyl-L-methionine [RHEA:59960] PMID:25875730
  N-acetyl-D-phenylalanine = N-acetyl-L-phenylalanine [RHEA:62772]
  Cofactors: a divalent metal cation
  Function: Converts 2-succinyl-6-hydroxy-2,4-cyclohexadiene-1-carboxylate (SHCHC) to 2-succinylbenzoate (OSB) (By similarity). Also acts as a N-succinylamino acid racemase (NSAR) that catalyzes the racemization of various N-succinylamino acids, including N-succinyl-alanine and N-succinyl-phenylalanine (Ref.1). Can catalyze the racemization of a broad range of N-acylamino acids, including N-acetyl-methionine, N-acetyl-phenylalanine, N-carbamoyl-methionine, N-formyl-D-methionine, N-formyl-D-norleucine and N-carbamoyl-D-norleucine (PubMed:25875730, Ref.1). May be a bifunctional enzyme involved in menaquinone biosynthesis and in an irreversible pathway for the conversion of D- to L-amino acids, thereby facilitating the survival and/or growth of the organism (By similarity).
  Evidence for the pathway: by sequence model

Pathway: 1,4-dihydroxy-2-naphthoate biosynthesis (quinol/quinone metabolism) in Geobacillus kaustophilus.
